# GTF2H2
Type: protein
Organism: Homo sapiens
Identifier: Q13888
Protein name: General transcription factor IIH subunit 2

Targets:
GTF2H2 is a component of TFIIH (complex). PMID 30860024
GTF2H2 up-regulates the activity of ESR1 by phosphorylation at Ser118. PMID 10949034